Ortholog: cilia- and flagella-associated protein 69
KEGG ortholog K24227
Symbol: CFAP69

Diseases
Spermatogenic failure (H01282)

Functional classification
KEGG Orthology (KO) > Brite Hierarchies > Protein families: signaling and cellular processes > Cilium and associated proteins
Cilium and associated proteins > Motile cilia and associated proteins > Sperm associated proteins

Genes in model organisms
Homo sapiens (human): CFAP69
Mus musculus (house mouse): Cfap69
Rattus norvegicus (rat): Cfap69

References
Dong FN et al. Absence of CFAP69 Causes Male Infertility due to Multiple Morphological Abnormalities of the Flagella in Human and Mouse. Am J Hum Genet 102:636-648 (2018) doi:10.1016/j.ajhg.2018.03.007
